spiraeoside
Mus musculus, Comparative Toxicogenomics Database, MeSH C080613

Spiraeoside results in increased activity of protein:
- Cryz (PMID 8968052)
